ZMYND11: innate immunity interactions
Curated in InnateDB. Organism: Homo sapiens.

Complex of 3 interactors (physical association). anti tag coimmunoprecipitation, fibroblast, kidney, PMID 9663660
Phosphorylation of ZMYND11 by SRPK1 (phosphorylation reaction; SRPK1 as enzyme, ZMYND11 as enzyme target). protein kinase assay, PMID 23602568
TAB1 physically interacts with ZMYND11 (physical interaction). anti tag coimmunoprecipitation, fibroblast, kidney, PMID 9663660; two hybrid, PMID 9663660
TICAM1 interacts with ZMYND11 (physical association). two hybrid, PMID 19795416; anti tag coimmunoprecipitation, epithelial cell, embryonic kidney cell line, PMID 19795416
TRAF6 physically interacts with ZMYND11 (physical interaction). two hybrid, PMID 16382137; coimmunoprecipitation, kidney cell line, PMID 16382137